Proteolysis during sporulation/ germination

Organism: Bacillus subtilis 168
Source: SubtiWiki functional category

Parent categories: Information processing > Protein synthesis, modification and degradation > Proteolysis

Genes and their functions:
- gpr (BSU_25540): degradation of SASPs
   product: germination protease (degradation of SASPs)
   reaction: degradation of small, acid-soluble spore proteins (SASPs) [PMID 8478323]; Endopeptidase action with P4 Glu or Asp, P1 preferably Glu > Asp, P1' hydrophobic and P2' Ala (according to UniProt)
   localization: inner spore membrane [PMID 26731423]
- mdfA (BSU_11410): control of clpC-clpP-mediated degradation of metabolic enzymes in the forespore
   product: metabolic differentiation factor A, adaptor protein
   reaction: targets citZ for clpC-clpP-dependent degradation in the forespore [PMID 40086876]
   localization: peripheral forespore membrane protein [PMID 40086879]; forespore cytoplasm [PMID 40086876]
- prkA (BSU_08970): control of sigK-dependent gene expression
   product: AAA+ ATP-dependent protease
   reaction: binds and hydrolyzes ATP [PMID 36041628]; inactivation of scoC [PMID 25983726]
   modification: phosphorylated by prkC on The-217 [PMID 36041628]
   localization: spore coat [PMID 25983726]
- spoIIGA (BSU_15310): maturation of sigE
   product: Pro-sigE protease
   effectors: spoIIGA protease activity is stimulated by the interaction with spoIIR in the intermembrane space between the forespore and the mother cell [PMID 22111992]
   localization: cell membrane (according to UniProt)
- spoIVFB (BSU_27970): processing of pro-sigma-K to active sigK
   product: intramembrane metalloprotease
   reaction: processing of pro-sigma-K to active sigK [PMID 19805276]
   cofactors: Zn2+ [PMID 35007155]
   effectors: ATP regulates substrate access to the active site and renders cleavage sensitive to the cellular energy level [PMID 19805276]; spoIVFB is kept inactive by the interaction with spoIVFA and bofA [PMID 35471152, 15087499]
   localization: mother cell integral membrane protein [PMID 24243021, 11959848]
- tepA (BSU_16790): degradation of SASPs
   product: translocation-enhancing protein TepA
   reaction: degradation of SASPs in germinating spores [PMID 23927687]
   effectors: activity requires ylzJ [PMID 23927687]
   localization: inner spore membrane [PMID 26731423]
- yabG (BSU_00430): modification of spore coat proteins
   product: cysteine protease
   reaction: temperature-dependent modification of the coat proteins such as gerQ (together with tgl) [PMID 16751597]; cleaves the spore coat proteins spoIVA and safA [PMID 11040425]
   localization: forespore outer membrane (according to Swiss-Prot),  spore coat [PMID 19060142]
- ylzJ (BSU_16799): control of TepA activity
   product: germination protein
   reaction: the protein is required to allow tepA proteolytic activity otwards SASPs [PMID 23927687]
